MNXR169726: reaction in the MetaNetX namespace

Reaction: 2 oxidized [2Fe-2S]-[ferredoxin] + pravastatin lactone + H2O = 2 reduced [2Fe-2S]-[ferredoxin] + mevastatin + O2
Not balanced or not checked.
Compounds:
- oxidized [2Fe-2S]-[ferredoxin] (MNXM1089881; rheaG:10000)
- pravastatin lactone (MNXM1101971; chebi:145933), C23H34O6, charge 0, SMILES CC[C@H](C)C(=O)O[C@H]1C[C@H](O)C=C2C=C[C@H](C)[C@H](CC[C@@H]3C[C@@H](O)CC(=O)O3)[C@H]21
- H2O (WATER; mnx:WATER), H2O, charge 0, SMILES [H]O[H]
- reduced [2Fe-2S]-[ferredoxin] (MNXM1089882; rheaG:10001)
- mevastatin (MNXM61994; chebi:34848), C23H34O5, charge 0, SMILES CC[C@H](C)C(=O)O[C@H]1CCC=C2C=C[C@H](C)[C@H](CC[C@@H]3C[C@@H](O)CC(=O)O3)[C@H]21
- O2 (MNXM735438; chebi:15379), O2, charge 0, SMILES O=O

The same reaction in each source database:
- Rhea 51668: mevastatin + 2 reduced [2Fe-2S]-[ferredoxin] + O2 + 2 H(+) = pravastatin lactone + 2 oxidized [2Fe-2S]-[ferredoxin] + H2O
